Organism: Pseudomonadaceae
Source: RegPrecise 3
Regulator type: Transcription factor
Regulation mode: activator (repressor)
Genomes: Azotobacter vinelandii AvOP (7 genes); Pseudomonas putida KT2440 (9 genes); Pseudomonas aeruginosa PAO1 (8 genes); Pseudomonas fluorescens Pf-5 (11 genes); Pseudomonas syringae pv. tomato str. DC3000 (10 genes); Pseudomonas stutzeri A1501 (5 genes); Pseudomonas entomophila L48 (8 genes); Pseudomonas mendocina ymp (7 genes)
Most common sites: GGCACCGATTCGGTGCA, CGCACGGTTTTCGTGCG, CGCACCAAAATGAAACA, TGCTCCCTTGTGGCGCG, TGCATTTTTTTGGTGCG, CGCCCTGTTTTGGGGCG

Regulated gene orthologs, most conserved first:
- glnK (Nitrogen regulatory protein P-II): 8 of 8 genomes (Avin_47790, PP5234, PA5288, PFL_6020, PSPTO0217, PST_0502, PSEEN5376, Pmen_0259)
- glnA (Glutamine synthetase type I (EC 6.3.1.2)): 8 of 8 genomes (Avin_45850, PP5046, PA5119, PFL_0386, PSPTO0359, PST_0353, PSEEN0390, Pmen_4140)
- ntrB (Nitrogen regulation protein NR(II) (EC 2.7.3.-)): 8 of 8 genomes (Avin_45890, PP5047, PA5124, PFL_0378, PSPTO0353, PST_0350, PSEEN0387, Pmen_4143)
- ntrC (Nitrogen regulation protein NR(I), Fis family): 8 of 8 genomes (Avin_45900, PP5048, PA5125, PFL_0377, PSPTO0352, PST_0349, PSEEN0386, Pmen_4144)
- amtB (Ammonium transporter): 7 of 8 genomes (Avin_47780, PP5233, PA5287, PFL_6019, PSPTO0218, PST_0503, PSEEN5375)
- ybdK (Carboxylate-amine ligase): 6 of 8 genomes (Avin_37690, PP2688, PA1730, PFL_2518, PSPTO2059, Pmen_2597)
- PF04168 (Conserved hypothetical protein): 6 of 8 genomes (Avin_37680, PP2687, PA1731, PFL_2519, PSPTO2060, Pmen_2596)
- PF01841 (Transglutaminase-like protein): 5 of 8 genomes (PP2686, PA1732, PFL_2520, PSPTO2061, Pmen_2595)
- amtB2 (Ammonium transporter): 3 of 8 genomes (PP2106, PFL_4230, PSEEN3762)
- alsT (Predicted alanin/sodium symporter): 3 of 8 genomes (PFL_6139, PSPTO5500, PSEEN0571)
- ansA (L-asparaginase I (EC 3.5.1.1)): 3 of 8 genomes (PFL_6140, PSPTO5501, PSEEN0570)

Regulog: NtrC - Pseudomonadaceae
Biological process: Nitrogen assimilation
Effector: Phosphorylated NtrB, signal histidine kinase
Regulator family: Fis
